EC 6.3.2.62: beta-tubulin-glutamate ligase

Reaction catalysed:
- n ATP + [beta-tubulin]-L-glutamate + n L-glutamate = [beta-tubulin]-(gamma-(poly-alpha-L-glutamyl)-L-glutamyl)-L-glutamate + n ADP + n phosphate
Other names: beta-tubulin polyglutamylase
Comments:
- The eukaryotic tubulin proteins, which polymerize into microtubules, are highly modified by the addition of side-chains.
- The polyglutamylation reaction catalyzed by this group of enzymes consists of two biochemically distinct steps: initiation and elongation.
- Initiation comprises the formation of an isopeptide bond with the gamma-carboxyl group of the glutamate acceptor site, whereas elongation consists of the addition of glutamate residues linked by regular peptide bonds to the gamma-linked residue.
- This entry describes enzymes that act on beta-tubulins and other proteins with glutamate-rich regions but not on alpha-tubulins.
Class: Ligases (EC 6.-.-.-) > Forming carbon-nitrogen bonds (EC 6.3.-.-) > Acid--amino-acid ligases (peptide synthases) (EC 6.3.2.-)
Rhea reactions: L-glutamyl-[beta-tubulin] + L-glutamate + ATP = gamma-L-glutamyl-L-glutamyl-[beta-tubulin] + ADP + phosphate + H(+) (RHEA:69196); gamma-L-glutamyl-L-glutamyl-[beta-tubulin] + L-glutamate + ATP = L-glutamyl-gamma-L-glutamyl-L-glutamyl-[beta-tubulin] + ADP + phosphate + H(+) (RHEA:69204); (L-glutamyl)(n)-gamma-L-glutamyl-L-glutamyl-[beta-tubulin] + L-glutamate + ATP = (L-glutamyl)(n+1)-gamma-L-glutamyl-L-glutamyl-[beta-tubulin] + ADP + phosphate + H(+) (RHEA:69212)
